Signaling by Poliovirus receptor
Organism: Homo sapiens
Source: CellPhoneDB v5

Ligand -> receptor pairs (+ joins subunits):
1. PVR -> CD96 (ligand-receptor)
2. PVR -> CD226 (ligand-receptor; PMID 15607800, 24440149)
3. PVR -> TIGIT (ligand-receptor; PMID 19815499, 24987108)

Ligand-side genes: PVR (Poliovirus receptor)
Receptor genes: CD226 (CD226 antigen); CD96 (T-cell surface protein tactile); TIGIT (T-cell immunoreceptor with Ig and ITIM domains)